Acetyl Coenzyme A
Macaca fascicularis, Comparative Toxicogenomics Database, MeSH D000105

Effects on cell and tissue processes:
- [Moxifloxacin inhibits the reaction [[Sodium Lactate co-treated with Pyruvates] results in increased gluconeogenesis]] which results in increased abundance of Acetyl Coenzyme A, in Hepatocytes, Cells, Cultured (PMID 32004540)
